MTOR Complex 1 Signaling Pathway in the Pathogenesis of Diabetes Complications; A Mini Review
Role of mTOR Complex 1 Signaling Pathway in the Pathogenesis of Diabetes Complications; A Mini Review. Amir Yarahmadi, et al. Int J Mol Cell Med. 2021 Summer;10(3):181-189. PMC8800458, F1

General composition of the mTOR complex 1 and its importance in cellular growth and metabolism. mTOR: mammalian target of rapamycin; RAPTOR: regulatory-associated protein of mTOR; mLST8: mammalian lethal with sec-13 protein-8; DEPTOR: DEP domain-containing mTOR-interacting protein; PRAS40: proline-rich Akt substrate 40 kDa; 4E-BP1: eukaryotic translation initiation factor 4E-binding protein; S6K1: protein S6 kinase 1.
